# c-MYC-ATPase-helicase complex

Organism: Homo sapiens

## Subunits
Actin-like protein 6A (ACTL6A, UniProt O96019). Involved in transcriptional activation and repression of select genes by chromatin remodeling (alteration of DNA-nucleosome topology). Required for maximal ATPase activity of SMARCA4/BRG1/BAF190A and for association of the SMARCA4/BRG1/BAF190A containing remodeling complex BAF with chromatin/nuclear matrix. Belongs to the neural progenitors-specific chromatin remodeling complex (npBAF complex) and is required for the proliferation of neural progenitors. During neural development a switch from a stem/progenitor to a post-mitotic chromatin remodeling mechanism occurs as neurons exit the cell cycle and become committed to their adult state. The transition from proliferating neural stem/progenitor cells to post-mitotic neurons requires a switch in subunit composition of the npBAF and nBAF complexes. As neural progenitors exit mitosis and differentiate into neurons, npBAF complexes which contain ACTL6A/BAF53A and PHF10/BAF45A, are exchanged for homologous alternative ACTL6B/BAF53B and DPF1/BAF45B or DPF3/BAF45C subunits in neuron-specific complexes (nBAF). The npBAF complex is essential for the self-renewal/proliferative capacity of the multipotent neural stem cells. The nBAF complex along with CREST plays a role regulating the activity of genes essential for dendrite growth (By similarity). Component of the NuA4 histone acetyltransferase (HAT) complex which is involved in transcriptional activation of select genes principally by acetylation of nucleosomal histones H4 and H2A. This modification may both alter nucleosome - DNA interactions and promote interaction of the modified histones with other proteins which positively regulate transcription. This complex may be required for the activation of transcriptional programs associated with oncogene and proto-oncogene mediated growth induction, tumor suppressor mediated growth arrest and replicative senescence, apoptosis, and DNA repair. NuA4 may also play a direct role in DNA repair when recruited to sites of DNA damage. Putative core component of the chromatin remodeling INO80 complex which is involved in transcriptional regulation, DNA replication and probably DNA repair.
Myc proto-oncogene protein (MYC, UniProt P01106). Transcription factor that binds DNA in a non-specific manner, yet also specifically recognizes the core sequence 5'-CAC[GA]TG-3'. Activates the transcription of growth-related genes.
RuvB-like 1 (RUVBL1, UniProt Q9Y265), EC 3.6.4.12. Possesses single-stranded DNA-stimulated ATPase and ATP-dependent DNA helicase (3' to 5') activity; hexamerization is thought to be critical for ATP hydrolysis and adjacent subunits in the ring-like structure contribute to the ATPase activity. Component of the NuA4 histone acetyltransferase complex which is involved in transcriptional activation of select genes principally by acetylation of nucleosomal histones H4 and H2A. This modification may both alter nucleosome - DNA interactions and promote interaction of the modified histones with other proteins which positively regulate transcription. This complex may be required for the activation of transcriptional programs associated with oncogene and proto-oncogene mediated growth induction, tumor suppressor mediated growth arrest and replicative senescence, apoptosis, and DNA repair. The NuA4 complex ATPase and helicase activities seem to be, at least in part, contributed by the association of RUVBL1 and RUVBL2 with EP400. NuA4 may also play a direct role in DNA repair when recruited to sites of DNA damage. Proposed core component of the chromatin remodeling INO80 complex which is involved in transcriptional regulation, DNA replication and probably DNA repair. Plays an essential role in oncogenic transformation by MYC and also modulates transcriptional activation by the LEF1/TCF1-CTNNB1 complex. Essential for cell proliferation. May be able to bind plasminogen at cell surface and enhance plasminogen activation.
RuvB-like 2 (RUVBL2, UniProt Q9Y230), EC 3.6.4.12. Possesses single-stranded DNA-stimulated ATPase and ATP-dependent DNA helicase (5' to 3') activity; hexamerization is thought to be critical for ATP hydrolysis and adjacent subunits in the ring-like structure contribute to the ATPase activity. Component of the NuA4 histone acetyltransferase complex which is involved in transcriptional activation of select genes principally by acetylation of nucleosomal histones H4 and H2A. This modification may both alter nucleosome - DNA interactions and promote interaction of the modified histones with other proteins which positively regulate transcription. This complex may be required for the activation of transcriptional programs associated with oncogene and proto-oncogene mediated growth induction, tumor suppressor mediated growth arrest and replicative senescence, apoptosis, and DNA repair. The NuA4 complex ATPase and helicase activities seem to be, at least in part, contributed by the association of RUVBL1 and RUVBL2 with EP400. NuA4 may also play a direct role in DNA repair when recruited to sites of DNA damage. Proposed core component of the chromatin remodeling INO80 complex which is involved in transcriptional regulation, DNA replication and probably DNA repair. Plays an essential role in oncogenic transformation by MYC and also modulates transcriptional activation by the LEF1/TCF1-CTNNB1 complex. May also inhibit the transcriptional activity of ATF2.
Transformation/transcription domain-associated protein (TRRAP, UniProt Q9Y4A5). Adapter protein, which is found in various multiprotein chromatin complexes with histone acetyltransferase activity (HAT), which gives a specific tag for epigenetic transcription activation. Component of the NuA4 histone acetyltransferase complex which is responsible for acetylation of nucleosomal histones H4 and H2A. Plays a central role in MYC transcription activation, and also participates in cell transformation by MYC. Required for p53/TP53-, E2F1- and E2F4-mediated transcription activation. Also involved in transcription activation mediated by the adenovirus E1A, a viral oncoprotein that deregulates transcription of key genes. Probably acts by linking transcription factors such as E1A, MYC or E2F1 to HAT complexes such as STAGA thereby allowing transcription activation. Probably not required in the steps following histone acetylation in processes of transcription activation. May be required for the mitotic checkpoint and normal cell cycle progression. Component of a SWR1-like complex that specifically mediates the removal of histone H2A.Z/H2AFZ from the nucleosome.